Enzyme: Hras
Species: Mus musculus
Database: iPTMnet
Note: the organism is that of the substrates

Substrates (phosphorylation sites) (1):
- Jun (Jun proto-oncogene, AP-1 transcription factor subunit): S63 (SIGNOR); S73 (SIGNOR); PMID 12169099
